A KEGG ortholog group

## Functional classification
  KEGG Orthology (KO) > Not Included in Pathway or Brite > Poorly characterized > General function prediction only

Name of this ortholog: hyperosmotically inducible periplasmic protein
KEGG ortholog K04065
Symbol: osmY

## Genes in model organisms
  Escherichia coli K-12 MG1655: osmY
  Pseudomonas aeruginosa PAO1: PA4739

## Cross-references
  COG: COG2823

## References
  Weber A et al. Time-dependent proteome alterations under osmotic stress during aerobic and anaerobic growth in Escherichia coli. J Bacteriol 188:7165-75 (2006) PMID:17015655
  Lee SJ and Gralla JD. Osmo-regulation of bacterial transcription via poised RNA polymerase. Mol Cell 14:153-62 (2004) PMID:15099515
